Compound: 1-(4-Hydroxy-3-methoxyphenyl)-2-(2-methoxyphenoxy)propane-1,3-diol
KEGG compound C21422

Properties:
* Formula: C17H20O6
* Exact mass: 320.1260
* Mol weight: 320.34

Reactions:
* 1-(4-Hydroxy-3-methoxyphenyl)-2-(2-methoxyphenoxy)propane-1,3-diol + Hydrogen peroxide <=> 4-Hydroxy-3-methoxy-benzaldehyde + o-Methoxyphenol + Glycolaldehyde + H2O (R11503, EC 1.11.1.16)

Cross-references:
* CAS: 7382-59-4
* PubChem: 328082965
